Organism: Homo sapiens
Source: DisGeNet, disease

Members (5):
AQP1, CFTR, PKHD1, SCT, SLC4A2

Category: Choledochal Cyst, Type IV